Organism: Mus musculus
Source: MitoCarta3.0 (Rath et al. 2021, PMID:33174596)

Members (4):
- Sdha (succinate dehydrogenase complex, subunit A, flavoprotein (Fp)): (inner membrane)
- Sdhb (succinate dehydrogenase complex, subunit B, iron sulfur (Ip)): (inner membrane)
- Sdhc (succinate dehydrogenase complex, subunit C, integral membrane protein): (inner membrane)
- Sdhd (succinate dehydrogenase complex, subunit D, integral membrane protein): (inner membrane)

Mitochondrial pathway: CII subunits
Parent terms: is a Complex II
